MNXR161194: Phospholipid: diacylglycerol acyltransferase (16:1(9Z)/20:4(5Z,8Z,11Z,14Z)/20:4(5Z,8Z,11Z,14Z))

Reaction: 1,2-Diacyl-sn-glycerol(16:1(9Z)/20:4(5Z,8Z,11Z,14Z)) (MNXM1091528) + Phosphatidylethanolamine(22:6(4Z,7Z,10Z,13Z,16Z,19Z)/20:4(5Z,8Z,11Z,14Z)) (MNXM1093919) = 1-22:6(4Z,7Z,10Z,13Z,16Z,19Z)-2-lysophosphatidylethanolamine (MNXM1091658) + Triacylglycerol (16:1(9Z)/20:4(5Z,8Z,11Z,14Z)/20:4(5Z,8Z,11Z,14Z)) (MNXM1094201)
Not balanced or not checked.
Compounds:
- 1,2-Diacyl-sn-glycerol(16:1(9Z)/20:4(5Z,8Z,11Z,14Z)) (MNXM1091528; biggM:12dgr1619Z204n6)
- Phosphatidylethanolamine(22:6(4Z,7Z,10Z,13Z,16Z,19Z)/20:4(5Z,8Z,11Z,14Z)) (MNXM1093919; biggM:pe226n3204n6)
- 1-22:6(4Z,7Z,10Z,13Z,16Z,19Z)-2-lysophosphatidylethanolamine (MNXM1091658; biggM:1agpe226)
- Triacylglycerol (16:1(9Z)/20:4(5Z,8Z,11Z,14Z)/20:4(5Z,8Z,11Z,14Z)) (MNXM1094201; biggM:tag1619Z204n6204n6)

The same reaction in each source database:
- BiGG PLDAGAT_HDE_ARA_ARA_PE_16_c (Phospholipid: diacylglycerol acyltransferase (16:1(9Z)/20:4(5Z,8Z,11Z,14Z)/20:4(5Z,8Z,11Z,14Z))): 1-22:6(4Z,7Z,10Z,13Z,16Z,19Z)-2-lysophosphatidylethanolamine + Triacylglycerol (16:1(9Z)/20:4(5Z,8Z,11Z,14Z)/20:4(5Z,8Z,11Z,14Z)) = 1,2-Diacyl-sn-glycerol(16:1(9Z)/20:4(5Z,8Z,11Z,14Z)) + Phosphatidylethanolamine(22:6(4Z,7Z,10Z,13Z,16Z,19Z)/20:4(5Z,8Z,11Z,14Z))
